PI3KD activation in B- and T-cells during class-switch recombination
Class-Switch Recombination (CSR)/Hyper-IgM (HIGM) Syndromes and Phosphoinositide 3-Kinase (PI3K) Defects. Rekha D. Jhamnani, et al. Front Immunol. 2018;9:2172. PMC6168630, F1

Schematic representation of PI3Kδ activation in B- and T-cells during class-switch recombination. In B cells, PI3Kδ is activated mainly after the BCR (B-cell receptor) cross-linking or upon cytokine stimulation, as with IL-4. CD19 is a co-receptor for the BCR which also p85α can bind. Similar to the T cell, PI3K can signal through Akt to phosphorylate and remove FOXO1 from the nucleus, thus inactivating it. FOXO1 acts as a transcription factor to activate RAG genes, IKAROS, CD62L, and AICDA (critical in CSR and SHM). PI3Kδ signals through mTOR to promote B-cell activation (not shown; reviewed in ()). In T cells, PI3Kδ is mainly activated upon TCR (T-cell receptor), ICOS and IL-2R stimulation. Akt causes FOXO1 to leave the nucleus and helps with PI3Kδ dependent downregulation of IL-7Rα and CD62L. These changes in turn allow the T cell to exit the lymph node and enter circulation. PI3Kδ via mTOR promotes T-cell activation and T-cell effector phenotypes (not shown). In both B and T cells, PTEN and SHIP act as negative regulators of PI3K (reviewed in ()). Interaction of T cells and B cells in germinal centers through CD40-ligand (CD40L)/CD40 joining is required for class-switch recombination (CSR) and somatic hypermutation (SHM), two events necessary for antibody maturation. Activated CD4+ T cells in the lymph nodes interact with CD40 on B cells, inducing cytokine specific B-cell receptors (IL-R). Signaling through CD40 activates the NF-kB signaling pathway, which ultimately leads to expression of AID and UNG. Mutations affecting components of CD40 mediated B-cell activation can also result in CSR/HIGM syndromes. CD40 has also been associated with PI3K activation. Blue represents signaling elements associated with B cells. Green represents signaling elements associated with T cells. Yellow represents signaling elements that are present in both B- and T- cells. Red arrows point to genes/proteins that when mutated are associated with CSR/HIGM syndromes. Other genes/proteins (e.g., ATM, PMS2, MSH2, and NFKBIA, not included in this figure) can also be associated with CSR/HIGM defects when mutated. BLNK, B-cell linker protein; BTK, Bruton tyrosine kinase; DAG, diacylglycerol; ICOS, inducible T-cell costimulatory; ITK, IL-2 inducible T-cell kinase; LAT, linker for activation of T cells; NFAT, nuclear factor of activated T cells; NF-κB, nuclear factor-κB; PLCγ1, phospholipase Cγ1; PLCγ2, phospholipase Cγ2; PKC, protein kinase C; PTEN, phosphatase and tensin homolog; PI(3)P, phosphoinositide-3-phosphate; PI(3,4)P2, phosphoinositide-3,4-bisphosphate; PI(3,4,5)P3, phosphoinositide-3,4,5-trisphosphate; PI(4,5)P2, phosphoinositide-4,5-bisphosphate; SHIP, SH2 domain-containing inositol-5-phosphatase; ZAP70, zeta-chain-associated protein kinase 70 kD.

Automatic matches of the figure's words to Homo sapiens gene names (unchecked): BCR, LAT, ZAP70, PTEN, BLNK, AICDA, UNG, RAG2
